methacrylaldehyde (part 15 of 27)
Homo sapiens, Comparative Toxicogenomics Database, MeSH C039175

- [Acrolein co-treated with methacrylaldehyde co-treated with alpha-pinene co-treated with Ozone] results in increased expression of MYL6 mRNA (PMID 32699268)
- [Air Pollutants results in increased abundance of [Acrolein co-treated with methacrylaldehyde co-treated with alpha-pinene co-treated with Ozone]] which results in increased expression of MYL6 mRNA (PMID 32699268)
- [Acrolein co-treated with methacrylaldehyde co-treated with alpha-pinene co-treated with Ozone] results in increased oxidation of MYLK mRNA (PMID 32699268)
- [Air Pollutants results in increased abundance of [Acrolein co-treated with methacrylaldehyde co-treated with alpha-pinene co-treated with Ozone]] which results in increased oxidation of MYLK mRNA (PMID 32699268)
- [Acrolein co-treated with methacrylaldehyde co-treated with alpha-pinene co-treated with Ozone] results in increased oxidation of MYO10 mRNA (PMID 32699268)
- [Air Pollutants results in increased abundance of [Acrolein co-treated with methacrylaldehyde co-treated with alpha-pinene co-treated with Ozone]] which results in increased oxidation of MYO10 mRNA (PMID 32699268)
- [Acrolein co-treated with methacrylaldehyde co-treated with Ozone] results in increased oxidation of MYO19 mRNA (PMID 32845096)
- [Acrolein co-treated with methacrylaldehyde co-treated with alpha-pinene co-treated with Ozone] results in increased expression of MYO1C mRNA (PMID 32699268)
- [Air Pollutants results in increased abundance of [Acrolein co-treated with methacrylaldehyde co-treated with alpha-pinene co-treated with Ozone]] which results in increased expression of MYO1C mRNA (PMID 32699268)
- [Acrolein co-treated with methacrylaldehyde co-treated with Ozone] results in increased expression of MYO1D mRNA (PMID 32845096)
- [Acrolein co-treated with methacrylaldehyde co-treated with alpha-pinene co-treated with Ozone] results in decreased expression of MYO9B mRNA (PMID 32699268)
- [Air Pollutants results in increased abundance of [Acrolein co-treated with methacrylaldehyde co-treated with alpha-pinene co-treated with Ozone]] which results in decreased expression of MYO9B mRNA (PMID 32699268)
- [Acrolein co-treated with methacrylaldehyde co-treated with alpha-pinene co-treated with Ozone] results in increased oxidation of NAA10 mRNA (PMID 32699268)
- [Air Pollutants results in increased abundance of [Acrolein co-treated with methacrylaldehyde co-treated with alpha-pinene co-treated with Ozone]] which results in increased oxidation of NAA10 mRNA (PMID 32699268)
- [Acrolein co-treated with methacrylaldehyde co-treated with alpha-pinene co-treated with Ozone] results in increased expression of NAA38 mRNA (PMID 32699268)
- [Air Pollutants results in increased abundance of [Acrolein co-treated with methacrylaldehyde co-treated with alpha-pinene co-treated with Ozone]] which results in increased expression of NAA38 mRNA (PMID 32699268)
- [Acrolein co-treated with methacrylaldehyde co-treated with alpha-pinene co-treated with Ozone] results in increased expression of NAA50 mRNA (PMID 32699268)
- [Acrolein co-treated with methacrylaldehyde co-treated with Ozone] results in increased expression of NAA50 mRNA (PMID 32845096)
- [Air Pollutants results in increased abundance of [Acrolein co-treated with methacrylaldehyde co-treated with alpha-pinene co-treated with Ozone]] which results in increased expression of NAA50 mRNA (PMID 32699268)
- [Acrolein co-treated with methacrylaldehyde co-treated with alpha-pinene co-treated with Ozone] results in decreased expression of NABP1 mRNA (PMID 32699268)
- [Air Pollutants results in increased abundance of [Acrolein co-treated with methacrylaldehyde co-treated with alpha-pinene co-treated with Ozone]] which results in decreased expression of NABP1 mRNA (PMID 32699268)
- [Acrolein co-treated with methacrylaldehyde co-treated with alpha-pinene co-treated with Ozone] results in increased expression of NACA mRNA (PMID 32699268)
- [Air Pollutants results in increased abundance of [Acrolein co-treated with methacrylaldehyde co-treated with alpha-pinene co-treated with Ozone]] which results in increased expression of NACA mRNA (PMID 32699268)
- [Acrolein co-treated with methacrylaldehyde co-treated with alpha-pinene co-treated with Ozone] results in decreased expression of NACC2 mRNA (PMID 32699268)
- [Air Pollutants results in increased abundance of [Acrolein co-treated with methacrylaldehyde co-treated with alpha-pinene co-treated with Ozone]] which results in decreased expression of NACC2 mRNA (PMID 32699268)
- [Acrolein co-treated with methacrylaldehyde co-treated with alpha-pinene co-treated with Ozone] results in decreased expression of NADK2 mRNA (PMID 32699268)
- [Air Pollutants results in increased abundance of [Acrolein co-treated with methacrylaldehyde co-treated with alpha-pinene co-treated with Ozone]] which results in decreased expression of NADK2 mRNA (PMID 32699268)
- [Acrolein co-treated with methacrylaldehyde co-treated with alpha-pinene co-treated with Ozone] results in increased expression of NARS1 mRNA (PMID 32699268)
- [Air Pollutants results in increased abundance of [Acrolein co-treated with methacrylaldehyde co-treated with alpha-pinene co-treated with Ozone]] which results in increased expression of NARS1 mRNA (PMID 32699268)
- [Acrolein co-treated with methacrylaldehyde co-treated with alpha-pinene co-treated with Ozone] results in increased oxidation of NASP mRNA (PMID 32699268)
- [Air Pollutants results in increased abundance of [Acrolein co-treated with methacrylaldehyde co-treated with alpha-pinene co-treated with Ozone]] which results in increased oxidation of NASP mRNA (PMID 32699268)
- [Acrolein co-treated with methacrylaldehyde co-treated with alpha-pinene co-treated with Ozone] results in increased expression of NAT1 mRNA (PMID 32699268)
- [Air Pollutants results in increased abundance of [Acrolein co-treated with methacrylaldehyde co-treated with alpha-pinene co-treated with Ozone]] which results in increased expression of NAT1 mRNA (PMID 32699268)
- [Acrolein co-treated with methacrylaldehyde co-treated with Ozone] results in increased oxidation of NAV2 mRNA (PMID 32845096)
- [Acrolein co-treated with methacrylaldehyde co-treated with alpha-pinene co-treated with Ozone] results in increased oxidation of NBN mRNA (PMID 32699268)
- [Air Pollutants results in increased abundance of [Acrolein co-treated with methacrylaldehyde co-treated with alpha-pinene co-treated with Ozone]] which results in increased oxidation of NBN mRNA (PMID 32699268)
- [Acrolein co-treated with methacrylaldehyde co-treated with alpha-pinene co-treated with Ozone] results in increased expression of and results in increased oxidation of NBPF26 mRNA (PMID 32699268)
- [Air Pollutants results in increased abundance of [Acrolein co-treated with methacrylaldehyde co-treated with alpha-pinene co-treated with Ozone]] which results in increased expression of and results in increased oxidation of NBPF26 mRNA (PMID 32699268)
- [Acrolein co-treated with methacrylaldehyde co-treated with Ozone] results in increased oxidation of NBPF9 mRNA (PMID 32845096)
- [Acrolein co-treated with methacrylaldehyde co-treated with alpha-pinene co-treated with Ozone] results in increased oxidation of NCAPD2 mRNA (PMID 32699268)
- [Air Pollutants results in increased abundance of [Acrolein co-treated with methacrylaldehyde co-treated with alpha-pinene co-treated with Ozone]] which results in increased oxidation of NCAPD2 mRNA (PMID 32699268)
- [Acrolein co-treated with methacrylaldehyde co-treated with alpha-pinene co-treated with Ozone] results in decreased expression of NCL mRNA (PMID 32699268)
- [Air Pollutants results in increased abundance of [Acrolein co-treated with methacrylaldehyde co-treated with alpha-pinene co-treated with Ozone]] which results in decreased expression of NCL mRNA (PMID 32699268)
- [Acrolein co-treated with methacrylaldehyde co-treated with alpha-pinene co-treated with Ozone] results in decreased expression of NCOA2 mRNA (PMID 32699268)
- [Air Pollutants results in increased abundance of [Acrolein co-treated with methacrylaldehyde co-treated with alpha-pinene co-treated with Ozone]] which results in decreased expression of NCOA2 mRNA (PMID 32699268)
- [Acrolein co-treated with methacrylaldehyde co-treated with alpha-pinene co-treated with Ozone] results in decreased expression of NCOR1 mRNA (PMID 32699268)
- [Air Pollutants results in increased abundance of [Acrolein co-treated with methacrylaldehyde co-treated with alpha-pinene co-treated with Ozone]] which results in decreased expression of NCOR1 mRNA (PMID 32699268)
- [Acrolein co-treated with methacrylaldehyde co-treated with alpha-pinene co-treated with Ozone] results in decreased expression of and results in increased oxidation of NCOR2 mRNA (PMID 32699268)
- [Air Pollutants results in increased abundance of [Acrolein co-treated with methacrylaldehyde co-treated with alpha-pinene co-treated with Ozone]] which results in decreased expression of and results in increased oxidation of NCOR2 mRNA (PMID 32699268)
- [Acrolein co-treated with methacrylaldehyde co-treated with alpha-pinene co-treated with Ozone] results in increased expression of NDE1 mRNA (PMID 32699268)
- [Air Pollutants results in increased abundance of [Acrolein co-treated with methacrylaldehyde co-treated with alpha-pinene co-treated with Ozone]] which results in increased expression of NDE1 mRNA (PMID 32699268)
- [Acrolein co-treated with methacrylaldehyde co-treated with alpha-pinene co-treated with Ozone] results in increased oxidation of NDRG1 mRNA (PMID 32699268)
- [Air Pollutants results in increased abundance of [Acrolein co-treated with methacrylaldehyde co-treated with alpha-pinene co-treated with Ozone]] which results in increased oxidation of NDRG1 mRNA (PMID 32699268)
- [Acrolein co-treated with methacrylaldehyde co-treated with alpha-pinene co-treated with Ozone] results in increased expression of NDUFAF8 mRNA (PMID 32699268)
- [Air Pollutants results in increased abundance of [Acrolein co-treated with methacrylaldehyde co-treated with alpha-pinene co-treated with Ozone]] which results in increased expression of NDUFAF8 mRNA (PMID 32699268)
- [Acrolein co-treated with methacrylaldehyde co-treated with alpha-pinene co-treated with Ozone] results in increased expression of NDUFC1 mRNA (PMID 32699268)
- [Air Pollutants results in increased abundance of [Acrolein co-treated with methacrylaldehyde co-treated with alpha-pinene co-treated with Ozone]] which results in increased expression of NDUFC1 mRNA (PMID 32699268)
- [Acrolein co-treated with methacrylaldehyde co-treated with alpha-pinene co-treated with Ozone] results in increased expression of and results in increased oxidation of NDUFS1 mRNA (PMID 32699268)
- [Air Pollutants results in increased abundance of [Acrolein co-treated with methacrylaldehyde co-treated with alpha-pinene co-treated with Ozone]] which results in increased expression of and results in increased oxidation of NDUFS1 mRNA (PMID 32699268)
- [Acrolein co-treated with methacrylaldehyde co-treated with alpha-pinene co-treated with Ozone] results in increased expression of and results in increased oxidation of NEAT1 mRNA (PMID 32699268)
- [Acrolein co-treated with methacrylaldehyde co-treated with Ozone] results in increased expression of NEAT1 mRNA (PMID 32845096)
- [Air Pollutants results in increased abundance of [Acrolein co-treated with methacrylaldehyde co-treated with alpha-pinene co-treated with Ozone]] which results in increased expression of and results in increased oxidation of NEAT1 mRNA (PMID 32699268)
- [Acrolein co-treated with methacrylaldehyde co-treated with alpha-pinene co-treated with Ozone] results in decreased expression of NEDD1 mRNA (PMID 32699268)
- [Air Pollutants results in increased abundance of [Acrolein co-treated with methacrylaldehyde co-treated with alpha-pinene co-treated with Ozone]] which results in decreased expression of NEDD1 mRNA (PMID 32699268)
- [Acrolein co-treated with methacrylaldehyde co-treated with alpha-pinene co-treated with Ozone] results in decreased expression of NEDD4 mRNA (PMID 32699268)
- [Air Pollutants results in increased abundance of [Acrolein co-treated with methacrylaldehyde co-treated with alpha-pinene co-treated with Ozone]] which results in decreased expression of NEDD4 mRNA (PMID 32699268)
- [Acrolein co-treated with methacrylaldehyde co-treated with Ozone] results in increased expression of NEK3 mRNA (PMID 32845096)
- [Acrolein co-treated with methacrylaldehyde co-treated with alpha-pinene co-treated with Ozone] results in decreased expression of NEK6 mRNA (PMID 32699268)
- [Air Pollutants results in increased abundance of [Acrolein co-treated with methacrylaldehyde co-treated with alpha-pinene co-treated with Ozone]] which results in decreased expression of NEK6 mRNA (PMID 32699268)
- [Acrolein co-treated with methacrylaldehyde co-treated with alpha-pinene co-treated with Ozone] results in increased oxidation of NELFA mRNA (PMID 32699268)
- [Acrolein co-treated with methacrylaldehyde co-treated with Ozone] results in increased oxidation of NELFA mRNA (PMID 32845096)
- [Air Pollutants results in increased abundance of [Acrolein co-treated with methacrylaldehyde co-treated with alpha-pinene co-treated with Ozone]] which results in increased oxidation of NELFA mRNA (PMID 32699268)
- [Acrolein co-treated with methacrylaldehyde co-treated with alpha-pinene co-treated with Ozone] results in increased oxidation of NELFE mRNA (PMID 32699268)
- [Air Pollutants results in increased abundance of [Acrolein co-treated with methacrylaldehyde co-treated with alpha-pinene co-treated with Ozone]] which results in increased oxidation of NELFE mRNA (PMID 32699268)
- [Acrolein co-treated with methacrylaldehyde co-treated with alpha-pinene co-treated with Ozone] results in increased expression of and results in increased oxidation of NEURL4 mRNA (PMID 32699268)
- [Air Pollutants results in increased abundance of [Acrolein co-treated with methacrylaldehyde co-treated with alpha-pinene co-treated with Ozone]] which results in increased expression of and results in increased oxidation of NEURL4 mRNA (PMID 32699268)
- [Acrolein co-treated with methacrylaldehyde co-treated with alpha-pinene co-treated with Ozone] results in decreased expression of NF2 mRNA (PMID 32699268)
- [Air Pollutants results in increased abundance of [Acrolein co-treated with methacrylaldehyde co-treated with alpha-pinene co-treated with Ozone]] which results in decreased expression of NF2 mRNA (PMID 32699268)
- [Acrolein co-treated with methacrylaldehyde co-treated with alpha-pinene co-treated with Ozone] results in decreased expression of NFAT5 mRNA (PMID 32699268)
- [Air Pollutants results in increased abundance of [Acrolein co-treated with methacrylaldehyde co-treated with alpha-pinene co-treated with Ozone]] which results in decreased expression of NFAT5 mRNA (PMID 32699268)
- [Acrolein co-treated with methacrylaldehyde co-treated with alpha-pinene co-treated with Ozone] results in decreased expression of NFATC3 mRNA (PMID 32699268)
- [Acrolein co-treated with methacrylaldehyde co-treated with Ozone] results in decreased expression of NFATC3 mRNA (PMID 32845096)
- [Air Pollutants results in increased abundance of [Acrolein co-treated with methacrylaldehyde co-treated with alpha-pinene co-treated with Ozone]] which results in decreased expression of NFATC3 mRNA (PMID 32699268)
- [Acrolein co-treated with methacrylaldehyde co-treated with alpha-pinene co-treated with Ozone] results in increased oxidation of NFE2L2 mRNA (PMID 32699268)
- [Air Pollutants results in increased abundance of [Acrolein co-treated with methacrylaldehyde co-treated with alpha-pinene co-treated with Ozone]] which results in increased oxidation of NFE2L2 mRNA (PMID 32699268)
- [Acrolein co-treated with methacrylaldehyde co-treated with alpha-pinene co-treated with Ozone] results in decreased expression of NFIC mRNA (PMID 32699268)
- [Air Pollutants results in increased abundance of [Acrolein co-treated with methacrylaldehyde co-treated with alpha-pinene co-treated with Ozone]] which results in decreased expression of NFIC mRNA (PMID 32699268)
- [Acrolein co-treated with methacrylaldehyde co-treated with alpha-pinene co-treated with Ozone] results in increased oxidation of NFKBIB mRNA (PMID 32699268)
- [Air Pollutants results in increased abundance of [Acrolein co-treated with methacrylaldehyde co-treated with alpha-pinene co-treated with Ozone]] which results in increased oxidation of NFKBIB mRNA (PMID 32699268)
- [Acrolein co-treated with methacrylaldehyde co-treated with alpha-pinene co-treated with Ozone] results in increased oxidation of NFKBIL1 mRNA (PMID 32699268)
- [Air Pollutants results in increased abundance of [Acrolein co-treated with methacrylaldehyde co-treated with alpha-pinene co-treated with Ozone]] which results in increased oxidation of NFKBIL1 mRNA (PMID 32699268)
- [Acrolein co-treated with methacrylaldehyde co-treated with alpha-pinene co-treated with Ozone] results in decreased expression of NFKBIZ mRNA (PMID 32699268)
- [Air Pollutants results in increased abundance of [Acrolein co-treated with methacrylaldehyde co-treated with alpha-pinene co-treated with Ozone]] which results in decreased expression of NFKBIZ mRNA (PMID 32699268)
- [Acrolein co-treated with methacrylaldehyde co-treated with alpha-pinene co-treated with Ozone] results in increased oxidation of NGFR mRNA (PMID 32699268)
- [Air Pollutants results in increased abundance of [Acrolein co-treated with methacrylaldehyde co-treated with alpha-pinene co-treated with Ozone]] which results in increased oxidation of NGFR mRNA (PMID 32699268)
- [Acrolein co-treated with methacrylaldehyde co-treated with alpha-pinene co-treated with Ozone] results in increased oxidation of NHERF1 mRNA (PMID 32699268)
- [Air Pollutants results in increased abundance of [Acrolein co-treated with methacrylaldehyde co-treated with alpha-pinene co-treated with Ozone]] which results in increased oxidation of NHERF1 mRNA (PMID 32699268)
- [Acrolein co-treated with methacrylaldehyde co-treated with alpha-pinene co-treated with Ozone] results in decreased expression of and results in increased oxidation of NIN mRNA (PMID 32699268)
- [Air Pollutants results in increased abundance of [Acrolein co-treated with methacrylaldehyde co-treated with alpha-pinene co-treated with Ozone]] which results in decreased expression of and results in increased oxidation of NIN mRNA (PMID 32699268)
- [Acrolein co-treated with methacrylaldehyde co-treated with alpha-pinene co-treated with Ozone] results in increased oxidation of NIPA2 mRNA (PMID 32699268)
- [Air Pollutants results in increased abundance of [Acrolein co-treated with methacrylaldehyde co-treated with alpha-pinene co-treated with Ozone]] which results in increased oxidation of NIPA2 mRNA (PMID 32699268)
- [Acrolein co-treated with methacrylaldehyde co-treated with alpha-pinene co-treated with Ozone] results in increased oxidation of NIPBL-DT mRNA (PMID 32699268)
- [Air Pollutants results in increased abundance of [Acrolein co-treated with methacrylaldehyde co-treated with alpha-pinene co-treated with Ozone]] which results in increased oxidation of NIPBL-DT mRNA (PMID 32699268)
- [Acrolein co-treated with methacrylaldehyde co-treated with alpha-pinene co-treated with Ozone] results in increased expression of NIT1 mRNA (PMID 32699268)
- [Air Pollutants results in increased abundance of [Acrolein co-treated with methacrylaldehyde co-treated with alpha-pinene co-treated with Ozone]] which results in increased expression of NIT1 mRNA (PMID 32699268)
- [Acrolein co-treated with methacrylaldehyde co-treated with alpha-pinene co-treated with Ozone] results in decreased expression of NKRF mRNA (PMID 32699268)
- [Air Pollutants results in increased abundance of [Acrolein co-treated with methacrylaldehyde co-treated with alpha-pinene co-treated with Ozone]] which results in decreased expression of NKRF mRNA (PMID 32699268)
- [Acrolein co-treated with methacrylaldehyde co-treated with alpha-pinene co-treated with Ozone] results in increased oxidation of NLN mRNA (PMID 32699268)
- [Air Pollutants results in increased abundance of [Acrolein co-treated with methacrylaldehyde co-treated with alpha-pinene co-treated with Ozone]] which results in increased oxidation of NLN mRNA (PMID 32699268)
- [Acrolein co-treated with methacrylaldehyde co-treated with alpha-pinene co-treated with Ozone] results in increased oxidation of NLRC5 mRNA (PMID 32699268)
- [Air Pollutants results in increased abundance of [Acrolein co-treated with methacrylaldehyde co-treated with alpha-pinene co-treated with Ozone]] which results in increased oxidation of NLRC5 mRNA (PMID 32699268)
- [Acrolein co-treated with methacrylaldehyde co-treated with alpha-pinene co-treated with Ozone] results in decreased expression of NLRP1 mRNA (PMID 32699268)
- [Air Pollutants results in increased abundance of [Acrolein co-treated with methacrylaldehyde co-treated with alpha-pinene co-treated with Ozone]] which results in decreased expression of NLRP1 mRNA (PMID 32699268)
- [Acrolein co-treated with methacrylaldehyde co-treated with alpha-pinene co-treated with Ozone] results in decreased expression of and results in increased oxidation of NLRP2 mRNA (PMID 32699268)
- [Air Pollutants results in increased abundance of [Acrolein co-treated with methacrylaldehyde co-treated with alpha-pinene co-treated with Ozone]] which results in decreased expression of and results in increased oxidation of NLRP2 mRNA (PMID 32699268)
- [Acrolein co-treated with methacrylaldehyde co-treated with alpha-pinene co-treated with Ozone] results in decreased expression of NOC3L mRNA (PMID 32699268)
- [Air Pollutants results in increased abundance of [Acrolein co-treated with methacrylaldehyde co-treated with alpha-pinene co-treated with Ozone]] which results in decreased expression of NOC3L mRNA (PMID 32699268)
- [Acrolein co-treated with methacrylaldehyde co-treated with alpha-pinene co-treated with Ozone] results in increased oxidation of NOL10 mRNA (PMID 32699268)
- [Air Pollutants results in increased abundance of [Acrolein co-treated with methacrylaldehyde co-treated with alpha-pinene co-treated with Ozone]] which results in increased oxidation of NOL10 mRNA (PMID 32699268)
- [Acrolein co-treated with methacrylaldehyde co-treated with alpha-pinene co-treated with Ozone] results in increased oxidation of NOL6 mRNA (PMID 32699268)
- [Air Pollutants results in increased abundance of [Acrolein co-treated with methacrylaldehyde co-treated with alpha-pinene co-treated with Ozone]] which results in increased oxidation of NOL6 mRNA (PMID 32699268)
- [Acrolein co-treated with methacrylaldehyde co-treated with alpha-pinene co-treated with Ozone] results in decreased expression of NOL8 mRNA (PMID 32699268)
- [Air Pollutants results in increased abundance of [Acrolein co-treated with methacrylaldehyde co-treated with alpha-pinene co-treated with Ozone]] which results in decreased expression of NOL8 mRNA (PMID 32699268)
- [Acrolein co-treated with methacrylaldehyde co-treated with alpha-pinene co-treated with Ozone] results in increased oxidation of NOLC1 mRNA (PMID 32699268)
- [Acrolein co-treated with methacrylaldehyde co-treated with Ozone] results in increased oxidation of NOLC1 mRNA (PMID 32845096)
- [Air Pollutants results in increased abundance of [Acrolein co-treated with methacrylaldehyde co-treated with alpha-pinene co-treated with Ozone]] which results in increased oxidation of NOLC1 mRNA (PMID 32699268)
- [Acrolein co-treated with methacrylaldehyde co-treated with alpha-pinene co-treated with Ozone] results in increased oxidation of NONO mRNA (PMID 32699268)
- [Air Pollutants results in increased abundance of [Acrolein co-treated with methacrylaldehyde co-treated with alpha-pinene co-treated with Ozone]] which results in increased oxidation of NONO mRNA (PMID 32699268)
- [Acrolein co-treated with methacrylaldehyde co-treated with alpha-pinene co-treated with Ozone] results in increased oxidation of NOP14 mRNA (PMID 32699268)
- [Air Pollutants results in increased abundance of [Acrolein co-treated with methacrylaldehyde co-treated with alpha-pinene co-treated with Ozone]] which results in increased oxidation of NOP14 mRNA (PMID 32699268)
- [Acrolein co-treated with methacrylaldehyde co-treated with alpha-pinene co-treated with Ozone] results in increased oxidation of NOP2 mRNA (PMID 32699268)
- [Air Pollutants results in increased abundance of [Acrolein co-treated with methacrylaldehyde co-treated with alpha-pinene co-treated with Ozone]] which results in increased oxidation of NOP2 mRNA (PMID 32699268)
- [Acrolein co-treated with methacrylaldehyde co-treated with alpha-pinene co-treated with Ozone] results in increased oxidation of NOP56 mRNA (PMID 32699268)
- [Air Pollutants results in increased abundance of [Acrolein co-treated with methacrylaldehyde co-treated with alpha-pinene co-treated with Ozone]] which results in increased oxidation of NOP56 mRNA (PMID 32699268)
- [Acrolein co-treated with methacrylaldehyde co-treated with alpha-pinene co-treated with Ozone] results in decreased expression of NORAD mRNA (PMID 32699268)
- [Air Pollutants results in increased abundance of [Acrolein co-treated with methacrylaldehyde co-treated with alpha-pinene co-treated with Ozone]] which results in decreased expression of NORAD mRNA (PMID 32699268)
- [Acrolein co-treated with methacrylaldehyde co-treated with alpha-pinene co-treated with Ozone] results in decreased expression of NOTCH2 mRNA (PMID 32699268)
- [Acrolein co-treated with methacrylaldehyde co-treated with Ozone] results in increased expression of NOTCH2 mRNA (PMID 32845096)
- [Air Pollutants results in increased abundance of [Acrolein co-treated with methacrylaldehyde co-treated with alpha-pinene co-treated with Ozone]] which results in decreased expression of NOTCH2 mRNA (PMID 32699268)
- [Acrolein co-treated with methacrylaldehyde co-treated with alpha-pinene co-treated with Ozone] results in increased expression of NOTCH2NLC mRNA (PMID 32699268)
- [Air Pollutants results in increased abundance of [Acrolein co-treated with methacrylaldehyde co-treated with alpha-pinene co-treated with Ozone]] which results in increased expression of NOTCH2NLC mRNA (PMID 32699268)
- [Acrolein co-treated with methacrylaldehyde co-treated with alpha-pinene co-treated with Ozone] results in increased oxidation of NPAT mRNA (PMID 32699268)
- [Air Pollutants results in increased abundance of [Acrolein co-treated with methacrylaldehyde co-treated with alpha-pinene co-treated with Ozone]] which results in increased oxidation of NPAT mRNA (PMID 32699268)
- [Acrolein co-treated with methacrylaldehyde co-treated with alpha-pinene co-treated with Ozone] results in increased oxidation of NPC2 mRNA (PMID 32699268)
- [Air Pollutants results in increased abundance of [Acrolein co-treated with methacrylaldehyde co-treated with alpha-pinene co-treated with Ozone]] which results in increased oxidation of NPC2 mRNA (PMID 32699268)
- [Acrolein co-treated with methacrylaldehyde co-treated with alpha-pinene co-treated with Ozone] results in increased oxidation of NPHP3 mRNA (PMID 32699268)
- [Air Pollutants results in increased abundance of [Acrolein co-treated with methacrylaldehyde co-treated with alpha-pinene co-treated with Ozone]] which results in increased oxidation of NPHP3 mRNA (PMID 32699268)
- [Acrolein co-treated with methacrylaldehyde co-treated with Ozone] results in increased expression of NPHP3-ACAD11 mRNA (PMID 32845096)
- [Acrolein co-treated with methacrylaldehyde co-treated with alpha-pinene co-treated with Ozone] results in decreased expression of NPIPB5 mRNA (PMID 32699268)
- [Air Pollutants results in increased abundance of [Acrolein co-treated with methacrylaldehyde co-treated with alpha-pinene co-treated with Ozone]] which results in decreased expression of NPIPB5 mRNA (PMID 32699268)
- [Acrolein co-treated with methacrylaldehyde co-treated with alpha-pinene co-treated with Ozone] results in increased expression of and results in increased oxidation of NPLOC4 mRNA (PMID 32699268)
- [Acrolein co-treated with methacrylaldehyde co-treated with Ozone] results in increased expression of NPLOC4 mRNA (PMID 32845096)
- [Air Pollutants results in increased abundance of [Acrolein co-treated with methacrylaldehyde co-treated with alpha-pinene co-treated with Ozone]] which results in increased expression of and results in increased oxidation of NPLOC4 mRNA (PMID 32699268)
- [Acrolein co-treated with methacrylaldehyde co-treated with alpha-pinene co-treated with Ozone] results in increased oxidation of NPM3 mRNA (PMID 32699268)
- [Air Pollutants results in increased abundance of [Acrolein co-treated with methacrylaldehyde co-treated with alpha-pinene co-treated with Ozone]] which results in increased oxidation of NPM3 mRNA (PMID 32699268)
- [Acrolein co-treated with methacrylaldehyde co-treated with Ozone] results in increased expression of NPR2 mRNA (PMID 32845096)
